AQP9 (Homo sapiens): relations recorded in Comparative Toxicogenomics Database (part 4 of 5)
Pathway Commons computed the links between genes from records about chemicals. Many just mean that two genes share a chemical or a treatment in the cited papers.

AQP9 changes the state of PHF2 [PMID 11972053, 19341753, 32406909]; PHF20 [PMID 11972053, 19341753, 32406909]; PHF3 [PMID 11972053, 19341753, 32406909]; PHF6 [PMID 11972053, 19341753, 32406909]; PHF8 [PMID 11972053, 19341753, 32406909]; PHGDH [PMID 11972053, 15336539, 16968895, 19100828, 19341753, 23563754 and 3 more]; PHIP [PMID 11972053, 19341753, 32406909]; PHKB [PMID 11972053, 19341753, 32406909]; PHLDB3 [PMID 11972053, 19341753, 32406909]; PHLPP1 [PMID 11972053, 19341753, 32406909]; PHLPP2 [PMID 11972053, 19341753, 32406909]; PHOSPHO2 [PMID 15336539, 16968895, 19100828, 23563754, 25953102, 26598702]; PHTF2 [PMID 11972053, 19341753, 32406909]; PHYHIPL [PMID 15336539, 16968895, 19100828, 23563754, 25953102, 26598702]; PI15 [PMID 11972053, 19341753, 32406909]; PI4KA [PMID 11972053, 19341753, 32406909]; PIAS1 [PMID 11972053, 19341753, 32406909]; PIEZO1 [PMID 11972053, 19341753, 32406909]; PIGH [PMID 15336539, 16968895, 19100828, 23563754, 25953102, 26598702]; PIGP [PMID 11972053, 19341753, 32406909]; PIGY [PMID 11972053, 19341753, 32406909]; PIH1D1 [PMID 11972053, 19341753, 32406909]; PIK3C2A [PMID 11972053, 19341753, 32406909]; PIK3CB [PMID 11972053, 19341753, 32406909]; PIK3R1 [PMID 11972053, 19341753, 32406909].
AQP9 changes the state of PIKFYVE [PMID 11972053, 19341753, 32406909]; PIMREG [PMID 11972053, 19341753, 32406909]; PIN1 [PMID 11972053, 15336539, 16968895, 19100828, 19341753, 23563754 and 3 more]; PIP4P1 [PMID 15336539, 16968895, 19100828, 23563754, 25953102, 26598702]; PIR [PMID 11972053, 19341753, 32406909]; PITPNM1 [PMID 11972053, 19341753, 32406909]; PJA2 [PMID 11972053, 19341753, 32406909]; PKD1 [PMID 11972053, 19341753, 32406909]; PKD1P1 [PMID 11972053, 19341753, 32406909]; PKIG [PMID 11972053, 19341753, 32406909]; PKM [PMID 11972053, 19341753, 32406909]; PKN2 [PMID 11972053, 19341753, 32406909]; PKNOX2 [PMID 15336539, 16968895, 19100828, 23563754, 25953102, 26598702]; PLA2G4A [PMID 11972053, 19341753, 32406909]; PLA2G4C [PMID 11972053, 19341753, 32406909]; PLA2G6 [PMID 15336539, 16968895, 19100828, 23563754, 25953102, 26598702]; PLA2R1 [PMID 15336539, 16968895, 19100828, 23563754, 25953102, 26598702]; PLAAT2 [PMID 11972053, 19341753, 32406909]; PLAAT3 [PMID 11972053, 19341753, 32406909]; PLAAT4 [PMID 11972053, 19341753, 32406909]; PLAT [PMID 11972053, 19341753, 33451022]; PLAU [PMID 15336539, 15962302, 16968895, 19100828, 23563754, 25953102]; PLAUR [PMID 11972053, 19341753, 32406909]; PLB1 [PMID 11972053, 19341753, 32406909]; PLCB1 [PMID 11972053, 19341753, 32406909].
AQP9 changes the state of PLCB3 [PMID 11972053, 19341753, 32406909]; PLCB4 [PMID 11972053, 19341753, 32406909]; PLCD1 [PMID 11972053, 15336539, 16968895, 19100828, 19341753, 23563754 and 3 more]; PLCG2 [PMID 11972053, 19341753, 32406909]; PLCH2 [PMID 11972053, 19341753, 32406909]; PLCXD3 [PMID 11972053, 19341753, 32406909]; PLD2 [PMID 11972053, 19341753, 32406909]; PLEC [PMID 11972053, 19341753, 32406909]; PLEKHA5 [PMID 11972053, 19341753, 32406909]; PLEKHA6 [PMID 11972053, 19341753, 32406909]; PLEKHF1 [PMID 11972053, 19341753, 32406909]; PLEKHM2 [PMID 15336539, 16968895, 19100828, 23563754, 25953102, 26598702]; PLEKHM3 [PMID 11972053, 19341753, 32406909]; PLK1 [PMID 11972053, 19341753, 32406909]; PLPPR5 [PMID 11972053, 19341753, 32406909]; PLS3 [PMID 11972053, 19341753, 32406909]; PLSCR4 [PMID 11972053, 19341753, 32406909]; PLXNA3 [PMID 11972053, 19341753, 32406909]; PLXNB1 [PMID 11972053, 19341753, 32406909]; PLXND1 [PMID 11972053, 19341753, 32406909]; PMFBP1 [PMID 11972053, 19341753, 32406909]; PML [PMID 9834237, 11972053, 15336539, 15748426, 16968895, 17081986 and 12 more]; PMS2CL [PMID 11972053, 19341753, 32406909]; PNO1 [PMID 11972053, 19341753, 32406909]; PNPLA6 [PMID 11972053, 19341753, 32406909].
AQP9 changes the state of POC1A [PMID 11972053, 19341753, 32406909]; POC5 [PMID 11972053, 19341753, 32406909]; PODXL [PMID 11972053, 19341753, 32406909]; POGK [PMID 11972053, 19341753, 32406909]; POGZ [PMID 11972053, 19341753, 32406909]; POLA1 [PMID 11972053, 19341753, 32406909]; POLB [PMID 11972053, 19341753, 32406909]; POLD1 [PMID 15336539, 16968895, 19100828, 23563754, 25953102, 26598702]; POLD3 [PMID 11972053, 19341753, 32406909]; POLD4 [PMID 11972053, 19341753, 32406909]; POLE [PMID 11972053, 19341753, 32406909]; POLE2 [PMID 11972053, 19341753, 32406909]; POLE4 [PMID 11972053, 19341753, 32406909]; POLG [PMID 11972053, 19341753, 32406909]; POLQ [PMID 11972053, 19341753, 32406909]; POLR1F [PMID 11972053, 19341753, 32406909]; POLR1H [PMID 11972053, 19341753, 32406909]; POLR2F [PMID 11972053, 19341753, 32406909]; POLR2G [PMID 11972053, 19341753, 32406909]; POLR2K [PMID 11972053, 19341753, 32406909]; POLR2L [PMID 11972053, 19341753, 32406909]; POLR3A [PMID 11972053, 19341753, 32406909]; POMP [PMID 11972053, 19341753, 32406909]; POP5 [PMID 11972053, 19341753, 32406909]; POP7 [PMID 11972053, 19341753, 32406909].
AQP9 changes the state of POPDC3 [PMID 11972053, 19341753, 32406909]; POU2F1 [PMID 11972053, 19341753, 32406909]; PPA1 [PMID 11972053, 19341753, 32406909]; PPARA [PMID 11972053, 19341753, 32406909]; PPCDC [PMID 11972053, 19341753, 32406909]; PPDPF [PMID 11972053, 19341753, 32406909]; PPFIA1 [PMID 11972053, 19341753, 32406909]; PPFIA4 [PMID 11972053, 19341753, 32406909]; PPFIBP1 [PMID 11972053, 19341753, 32406909]; PPHLN1 [PMID 11972053, 19341753, 32406909]; PPIA [PMID 11972053, 19341753, 32406909]; PPIB [PMID 11972053, 19341753, 32406909]; PPIL3 [PMID 15336539, 16968895, 19100828, 23563754, 25953102, 26598702]; PPIP5K2 [PMID 11972053, 19341753, 32406909]; PPL [PMID 11972053, 19341753, 32406909]; PPM1A [PMID 15336539, 16968895, 19100828, 23563754, 25953102, 26598702]; PPM1H [PMID 11972053, 19341753, 32406909]; PPP1R12C [PMID 11972053, 19341753, 32406909]; PPP1R13B [PMID 11972053, 19341753, 32406909]; PPP1R14B [PMID 11972053, 19341753, 32406909]; PPP1R15A [PMID 11972053, 19341753, 29109149, 32406909]; PPP1R7 [PMID 11972053, 19341753, 32406909]; PPP1R8 [PMID 11972053, 19341753, 32406909]; PPP2CA [PMID 11972053, 15336539, 16968895, 19100828, 19341753, 21655183 and 3 more]; PPP2R2A [PMID 11972053, 19341753, 32406909].
AQP9 changes the state of PPP2R3A [PMID 11972053, 19341753, 32406909]; PPP2R5A [PMID 11972053, 19341753, 32406909]; PPP2R5C [PMID 11972053, 19341753, 32406909]; PPP2R5E [PMID 11972053, 19341753, 32406909]; PPP4R1 [PMID 11972053, 19341753, 32406909]; PPP4R1L [PMID 11972053, 19341753, 32406909]; PPP4R2 [PMID 11972053, 19341753, 32406909]; PPP4R3A [PMID 11972053, 19341753, 32406909]; PPP6C [PMID 11972053, 19341753, 32406909]; PPP6R3 [PMID 11972053, 19341753, 32406909]; PPTC7 [PMID 11972053, 19341753, 32406909]; PPWD1 [PMID 11972053, 19341753, 32406909]; PRAC1 [PMID 11972053, 19341753, 32406909]; PRADC1 [PMID 11972053, 19341753, 32406909]; PRC1 [PMID 11972053, 19341753, 32406909]; PRCC [PMID 15336539, 16968895, 19100828, 23563754, 25953102, 26598702]; PRCP [PMID 11972053, 19341753, 32406909]; PRDX1 [PMID 11972053, 19341753, 32406909]; PRDX2 [PMID 11972053, 19341753, 32406909]; PRDX3 [PMID 11972053, 15336539, 16968895, 19100828, 19341753, 19408305 and 3 more]; PRDX4 [PMID 11972053, 19341753, 32406909]; PRDX5 [PMID 11972053, 19341753, 32406909]; PRELID1 [PMID 11972053, 19341753, 32406909]; PRELID2 [PMID 11972053, 19341753, 32406909]; PREP [PMID 11972053, 19341753, 32406909].
AQP9 changes the state of PRICKLE4 [PMID 11972053, 19341753, 32406909]; PRKAA1 [PMID 11972053, 19341753, 32406909]; PRKAG1 [PMID 11972053, 19341753, 32406909]; PRKCD [PMID 15336539, 16968895, 17495969, 19100828, 19662097, 23563754 and 1 more]; PRKCI [PMID 11972053, 19341753, 32406909]; PRKDC [PMID 11972053, 19341753, 32406909]; PRMT3 [PMID 11972053, 19341753, 32406909]; PRMT5 [PMID 15336539, 16968895, 19100828, 23563754, 25953102, 26598702]; PRNP [PMID 11972053, 15336539, 16968895, 19100828, 19341753, 23563754 and 3 more]; PROCR [PMID 11972053, 19341753, 32406909]; PRP4K [PMID 11972053, 19341753, 32406909]; PRPF19 [PMID 11972053, 19341753, 32406909]; PRPF8 [PMID 11972053, 19341753, 32406909]; PRPS2 [PMID 11972053, 15336539, 16968895, 19100828, 19341753, 23563754 and 3 more]; PRPSAP1 [PMID 11972053, 19341753, 32406909]; PRR13 [PMID 11972053, 19341753, 32406909]; PRR16 [PMID 11972053, 19341753, 32406909]; PRRC2B [PMID 11972053, 19341753, 32406909]; PRTFDC1 [PMID 11972053, 19341753, 32406909]; PSD3 [PMID 11972053, 19341753, 32406909]; PSENEN [PMID 11972053, 19341753, 32406909]; PSMA1 [PMID 11972053, 19341753, 19349280, 32406909]; PSMA2 [PMID 11972053, 19341753, 32406909]; PSMA3 [PMID 11972053, 19341753, 32406909]; PSMA4 [PMID 11972053, 19341753, 32406909].
AQP9 changes the state of PSMA5 [PMID 11972053, 19341753, 32406909]; PSMA6 [PMID 11972053, 19341753, 32406909]; PSMB1 [PMID 11972053, 19341753, 32406909]; PSMB10 [PMID 11972053, 19341753, 32406909]; PSMB2 [PMID 11972053, 19341753, 32406909]; PSMB3 [PMID 11972053, 19341753, 32406909]; PSMB4 [PMID 11972053, 19341753, 32406909]; PSMB5 [PMID 11972053, 19341753, 32406909]; PSMB6 [PMID 11972053, 15336539, 16968895, 19100828, 19341753, 23563754 and 3 more]; PSMB9 [PMID 11972053, 19341753, 32406909]; PSMC2 [PMID 11972053, 19341753, 32406909]; PSMC3 [PMID 15336539, 16968895, 19100828, 23563754, 25953102, 26598702]; PSMC4 [PMID 11972053, 19341753, 32406909]; PSMD10 [PMID 11972053, 19341753, 32406909]; PSMD11 [PMID 11972053, 19341753, 32406909]; PSMD13 [PMID 11972053, 19341753, 32406909]; PSMD3 [PMID 15336539, 16968895, 19100828, 23563754, 25953102, 26598702]; PSMD6 [PMID 11972053, 19341753, 32406909]; PSMD7 [PMID 15336539, 16968895, 19100828, 23563754, 25953102, 26598702]; PSMD8 [PMID 11972053, 19341753, 32406909]; PSMD9 [PMID 11972053, 19341753, 32406909]; PSME1 [PMID 11972053, 19341753, 32406909]; PSME3 [PMID 11972053, 19341753, 32406909]; PSME3IP1 [PMID 11972053, 19341753, 32406909]; PSME4 [PMID 11972053, 19341753, 32406909].
AQP9 changes the state of PSRC1 [PMID 11972053, 19341753, 32406909]; PSTK [PMID 11972053, 19341753, 32406909]; PTGES3 [PMID 11972053, 19341753, 32406909]; PTGR1 [PMID 11972053, 19341753, 32406909]; PTK2 [PMID 9734658, 9766529, 10428472, 10673743, 10721769, 11027660 and 115 more]; PTPN11 [PMID 11972053, 19341753, 32406909]; PTPN13 [PMID 11972053, 19341753, 32406909]; PTPN14 [PMID 11972053, 19341753, 32406909]; PTPN21 [PMID 11972053, 19341753, 32406909]; PTPRF [PMID 11972053, 19341753, 32406909]; PTPRK [PMID 11972053, 19341753, 32406909]; PTPRM [PMID 11972053, 19341753, 32406909]; PTTG1 [PMID 11972053, 19341753, 32406909]; PUF60 [PMID 11972053, 19341753, 32406909]; PUM2 [PMID 11972053, 19341753, 32406909]; PVT1 [PMID 11972053, 19341753, 32406909]; PXK [PMID 11972053, 19341753, 32406909]; PXMP2 [PMID 11972053, 19341753, 32406909]; PYM1 [PMID 11972053, 19341753, 32406909]; QKI [PMID 11972053, 19341753, 32406909]; R3HDM1 [PMID 11972053, 19341753, 32406909]; RAB17 [PMID 15336539, 16968895, 19100828, 23563754, 25953102, 26598702]; RAB27B [PMID 11972053, 19341753, 32406909]; RAB2B [PMID 15336539, 16968895, 19100828, 23563754, 25953102, 26598702]; RAB30 [PMID 11972053, 19341753, 32406909].
AQP9 changes the state of RAB32 [PMID 11972053, 19341753, 32406909]; RAB3D [PMID 11972053, 19341753, 32406909]; RAB3GAP1 [PMID 11972053, 19341753, 32406909]; RAB4A [PMID 11972053, 19341753, 32406909]; RAB6A [PMID 11972053, 19341753, 32406909]; RABGAP1 [PMID 11972053, 19341753, 32406909]; RABL3 [PMID 15336539, 16968895, 19100828, 23563754, 25953102, 26598702]; RAC2 [PMID 11972053, 19341753, 32406909]; RACGAP1 [PMID 11972053, 19341753, 32406909]; RACK1 [PMID 11972053, 19341753, 32406909]; RAD21 [PMID 11972053, 19341753, 32406909]; RAD23A [PMID 15336539, 16968895, 19100828, 23563754, 25953102, 26598702]; RAD51C [PMID 11972053, 19341753, 32406909]; RAD52 [PMID 11972053, 19341753, 32406909]; RAE1 [PMID 11972053, 19341753, 32406909]; RALGAPA1 [PMID 11972053, 19341753, 32406909]; RALGAPB [PMID 11972053, 19341753, 32406909]; RAN [PMID 11972053, 19341753, 32406909]; RANGRF [PMID 11972053, 19341753, 32406909]; RAP1A [PMID 11972053, 19341753, 32406909]; RAP1GDS1 [PMID 11972053, 15336539, 16968895, 19100828, 19341753, 23563754 and 3 more]; RAP2B [PMID 11972053, 19341753, 32406909]; RAPGEF1 [PMID 11972053, 19341753, 32406909]; RAPGEF2 [PMID 11972053, 19341753, 32406909]; RAPH1 [PMID 11972053, 19341753, 32406909].
AQP9 changes the state of RARA [PMID 15336539, 16968895, 19100828, 23563754, 25953102, 26110921]; RARS1 [PMID 11972053, 19341753, 32406909]; RASA1 [PMID 11972053, 19341753, 32406909]; RASSF2 [PMID 11972053, 19341753, 32406909]; RASSF8 [PMID 11972053, 19341753, 32406909]; RB1 [PMID 15336539, 16968895, 19100828, 23563754, 25953102, 34042274]; RBFOX2 [PMID 11972053, 19341753, 32406909]; RBIS [PMID 11972053, 19341753, 32406909]; RBL2 [PMID 11972053, 19341753, 32406909]; RBM12 [PMID 15336539, 16968895, 19100828, 23563754, 25953102, 26598702]; RBM24 [PMID 11972053, 19341753, 32406909]; RBM27 [PMID 11972053, 19341753, 32406909]; RBM33 [PMID 11972053, 19341753, 32406909]; RBM38 [PMID 11972053, 19341753, 32406909]; RBM39 [PMID 11972053, 19341753, 32406909]; RBM43 [PMID 11972053, 19341753, 32406909]; RBM45 [PMID 11972053, 19341753, 32406909]; RBMX [PMID 11972053, 19341753, 32406909]; RBP1 [PMID 15336539, 16968895, 19100828, 23563754, 25953102, 26598702]; RBP2 [PMID 15336539, 16968895, 19100828, 23563754, 25953102, 26598702]; RBP7 [PMID 11972053, 19341753, 32406909]; RBX1 [PMID 11972053, 19341753, 32406909]; RC3H1 [PMID 11972053, 19341753, 32406909]; RCAN1 [PMID 11972053, 19341753, 32406909]; RCN1 [PMID 11972053, 19341753, 32406909].
AQP9 changes the state of RCOR1 [PMID 11972053, 19341753, 32406909]; RECQL [PMID 11972053, 19341753, 32406909]; RELA [PMID 11972053, 15314284, 15336539, 16968895, 19100828, 19341753 and 5 more]; RELB [PMID 11972053, 18418899, 19341753]; RELCH [PMID 11972053, 19341753, 32406909]; RELN [PMID 11972053, 19341753, 32406909]; REPS2 [PMID 11972053, 19341753, 32406909]; RERE [PMID 11972053, 19341753, 32406909]; RESF1 [PMID 11972053, 19341753, 32406909]; REV3L [PMID 11972053, 19341753, 32406909]; REXO2 [PMID 11972053, 19341753, 32406909]; RFC5 [PMID 11972053, 19341753, 32406909]; RFWD3 [PMID 11972053, 19341753, 32406909]; RFX7 [PMID 11972053, 19341753, 32406909]; RGL1 [PMID 11972053, 19341753, 32406909]; RGS20 [PMID 11972053, 19341753, 32406909]; RGS5 [PMID 11972053, 19341753, 32406909]; RHBDD1 [PMID 11972053, 19341753, 32406909]; RHBDL1 [PMID 11972053, 19341753, 32406909]; RHEB [PMID 11972053, 19341753, 32406909]; RHOA [PMID 11972053, 19341753, 32406909]; RHOB [PMID 11972053, 19341753, 32406909]; RHOG [PMID 11972053, 19341753, 32406909]; RICTOR [PMID 11972053, 19341753, 32406909]; RIDA [PMID 11972053, 19341753, 32406909].
AQP9 changes the state of RIF1 [PMID 11972053, 19341753, 32406909]; RIPK1 [PMID 15314284, 15336539, 16968895, 19100828, 23563754, 25953102]; RLF [PMID 11972053, 19341753, 32406909]; RMI2 [PMID 15336539, 16968895, 19100828, 23563754, 25953102, 26598702]; RMRP [PMID 11972053, 19341753, 32406909]; RNASEH2A [PMID 11972053, 19341753, 32406909]; RNF111 [PMID 11972053, 19341753, 32406909]; RNF14 [PMID 11972053, 19341753, 32406909]; RNF141 [PMID 11972053, 19341753, 32406909]; RNF144A [PMID 11972053, 15336539, 16968895, 19100828, 19341753, 23563754 and 3 more]; RNF144B [PMID 11972053, 19341753, 32406909]; RNF149 [PMID 11972053, 19341753, 32406909]; RNF181 [PMID 11972053, 19341753, 32406909]; RNF19A [PMID 11972053, 19341753, 32406909]; RNF19B [PMID 11972053, 19341753, 32406909]; RNF213 [PMID 11972053, 19341753, 32406909]; RNF4 [PMID 15336539, 16968895, 19100828, 20943951, 23028697, 23563754 and 1 more]; RNF7 [PMID 11972053, 19341753, 32406909]; RNGTT [PMID 11972053, 19341753, 32406909]; RNH1 [PMID 15336539, 16968895, 19100828, 23563754, 25953102, 26598702]; RNPEP [PMID 15336539, 16968895, 19100828, 23563754, 25953102, 26598702]; ROBO4 [PMID 11972053, 19341753, 32406909]; ROCK2 [PMID 11972053, 19341753, 32406909]; ROMO1 [PMID 11972053, 15336539, 16968895, 19100828, 19341753, 23563754 and 3 more]; RORB [PMID 11972053, 19341753, 32406909].
AQP9 changes the state of RP2 [PMID 11972053, 15336539, 16968895, 19100828, 19341753, 23563754 and 3 more]; RPA2 [PMID 11972053, 19341753, 32406909]; RPF2 [PMID 11972053, 15336539, 16968895, 19100828, 19341753, 23563754 and 3 more]; RPL10 [PMID 11972053, 19341753, 32406909]; RPL10A [PMID 11972053, 19341753, 32406909]; RPL11 [PMID 11972053, 19341753, 32406909]; RPL12 [PMID 11972053, 19341753, 32406909]; RPL13 [PMID 11972053, 19341753, 32406909]; RPL13AP5 [PMID 11972053, 19341753, 32406909]; RPL14 [PMID 11972053, 19341753, 32406909]; RPL15 [PMID 11972053, 19341753, 32406909]; RPL17 [PMID 11972053, 19341753, 32406909]; RPL18 [PMID 11972053, 19341753, 32406909]; RPL18A [PMID 11972053, 19341753, 32406909]; RPL19 [PMID 11972053, 19341753, 32406909]; RPL22 [PMID 11972053, 19341753, 32406909]; RPL22L1 [PMID 11972053, 19341753, 32406909]; RPL23 [PMID 11972053, 19341753, 32406909]; RPL23A [PMID 11972053, 19341753, 32406909]; RPL24 [PMID 11972053, 19341753, 32406909]; RPL26 [PMID 11972053, 19341753, 32406909]; RPL26L1 [PMID 11972053, 19341753, 32406909]; RPL27 [PMID 11972053, 19341753, 32406909]; RPL27A [PMID 11972053, 19341753, 32406909]; RPL28 [PMID 11972053, 19341753, 32406909].
AQP9 changes the state of RPL29 [PMID 11972053, 19341753, 32406909]; RPL30 [PMID 11972053, 19341753, 32406909]; RPL31 [PMID 11972053, 19341753, 32406909]; RPL32 [PMID 11972053, 19341753, 32406909]; RPL34 [PMID 11972053, 19341753, 32406909]; RPL35 [PMID 11972053, 19341753, 32406909]; RPL35A [PMID 11972053, 19341753, 32406909]; RPL36 [PMID 11972053, 19341753, 32406909]; RPL36A [PMID 11972053, 19341753, 32406909]; RPL36AL [PMID 11972053, 19341753, 32406909]; RPL37 [PMID 11972053, 19341753, 32406909]; RPL37A [PMID 11972053, 19341753, 32406909]; RPL38 [PMID 11972053, 19341753, 32406909]; RPL39 [PMID 11972053, 19341753, 32406909]; RPL39L [PMID 11972053, 19341753, 32406909]; RPL4 [PMID 11972053, 19341753, 32406909]; RPL41 [PMID 11972053, 19341753, 32406909]; RPL5 [PMID 11972053, 19341753, 32406909]; RPL6 [PMID 11972053, 19341753, 32406909]; RPL7 [PMID 11972053, 19341753, 32406909]; RPL7A [PMID 11972053, 19341753, 32406909]; RPL8 [PMID 11972053, 19341753, 32406909]; RPL9 [PMID 11972053, 19341753, 32406909]; RPL9P7 [PMID 11972053, 19341753, 32406909]; RPL9P8 [PMID 11972053, 19341753, 32406909].
AQP9 changes the state of RPLP0 [PMID 11972053, 19341753, 32406909]; RPLP1 [PMID 11972053, 19341753, 32406909]; RPLP2 [PMID 11972053, 19341753, 32406909]; RPPH1 [PMID 11972053, 19341753, 32406909]; RPS10 [PMID 11972053, 19341753, 32406909]; RPS11 [PMID 11972053, 19341753, 32406909]; RPS12 [PMID 11972053, 19341753, 32406909]; RPS13 [PMID 11972053, 19341753, 32406909]; RPS14 [PMID 11972053, 19341753, 32406909]; RPS15 [PMID 11972053, 19341753, 32406909]; RPS15A [PMID 11972053, 19341753, 32406909]; RPS16 [PMID 11972053, 19341753, 32406909]; RPS18 [PMID 11972053, 19341753, 32406909]; RPS19 [PMID 11972053, 19341753, 32406909]; RPS19BP1 [PMID 11972053, 19341753, 32406909]; RPS2 [PMID 11972053, 19341753, 32406909]; RPS20 [PMID 11972053, 19341753, 32406909]; RPS21 [PMID 11972053, 19341753, 32406909]; RPS23 [PMID 11972053, 19341753, 32406909]; RPS24 [PMID 11972053, 19341753, 32406909]; RPS25 [PMID 11972053, 19341753, 32406909]; RPS26 [PMID 11972053, 19341753, 32406909]; RPS27 [PMID 11972053, 19341753, 32406909]; RPS27A [PMID 11972053, 19341753, 32406909]; RPS27L [PMID 11972053, 19341753, 32406909].
AQP9 changes the state of RPS28 [PMID 11972053, 19341753, 32406909]; RPS29 [PMID 11972053, 19341753, 32406909]; RPS3 [PMID 11972053, 19341753, 32406909]; RPS3A [PMID 11972053, 19341753, 32406909]; RPS4X [PMID 11972053, 19341753, 32406909]; RPS5 [PMID 11972053, 19341753, 32406909]; RPS6 [PMID 11972053, 19341753, 32406909]; RPS6KA3 [PMID 11972053, 19341753, 32406909]; RPS6KB2 [PMID 15336539, 16968895, 19100828, 23563754, 25953102, 26598702]; RPS6KC1 [PMID 11972053, 19341753, 32406909]; RPS7 [PMID 11972053, 19341753, 32406909]; RPS8 [PMID 11972053, 19341753, 32406909]; RPS9 [PMID 11972053, 19341753, 32406909]; RPSA [PMID 11972053, 15336539, 16968895, 19100828, 19341753, 23563754 and 3 more]; RPSA2 [PMID 11972053, 19341753, 32406909]; RRAS2 [PMID 11972053, 19341753, 32406909]; RRBP1 [PMID 11972053, 19341753, 32406909]; RREB1 [PMID 11972053, 19341753, 32406909]; RRM1 [PMID 11972053, 15336539, 16968895, 19100828, 19341753, 23563754 and 3 more]; RRM2B [PMID 11972053, 19341753, 32406909]; RRN3 [PMID 11972053, 19341753, 32406909]; RRP15 [PMID 11972053, 19341753, 32406909]; RSL24D1 [PMID 11972053, 19341753, 32406909]; RTCB [PMID 11972053, 19341753, 32406909]; RTF2 [PMID 11972053, 19341753, 32406909].
AQP9 changes the state of RTN3 [PMID 11972053, 19341753, 32406909]; RTN4 [PMID 11972053, 19341753, 32406909]; RTN4IP1 [PMID 11972053, 19341753, 32406909]; RTP4 [PMID 11972053, 19341753, 32406909]; RTRAF [PMID 11972053, 19341753, 32406909]; RUVBL1 [PMID 11972053, 15336539, 16968895, 19100828, 19341753, 23563754 and 3 more]; RUVBL2 [PMID 11972053, 15336539, 16968895, 19100828, 19341753, 23563754 and 3 more]; RWDD2B [PMID 11972053, 19341753, 32406909]; S100A10 [PMID 11972053, 19341753, 32406909]; S100A11 [PMID 11972053, 19341753, 32406909]; S100A6 [PMID 11972053, 19341753, 32406909]; S100P [PMID 11972053, 19341753, 32406909]; SAC3D1 [PMID 11972053, 19341753, 32406909]; SACM1L [PMID 11972053, 19341753, 32406909]; SAMD9 [PMID 11972053, 19341753, 32406909]; SAP18 [PMID 11972053, 19341753, 32406909]; SAP30 [PMID 11972053, 19341753, 32406909]; SAPCD2 [PMID 11972053, 19341753, 32406909]; SAR1A [PMID 11972053, 19341753, 32406909]; SART3 [PMID 11972053, 19341753, 32406909]; SASH1 [PMID 11972053, 19341753, 32406909]; SASS6 [PMID 11972053, 19341753, 32406909]; SAT2 [PMID 15336539, 16968895, 19100828, 23563754, 25953102, 26598702]; SATB2 [PMID 11972053, 19341753, 32406909]; SBDSP1 [PMID 11972053, 19341753, 32406909].
AQP9 changes the state of SBNO2 [PMID 11972053, 19341753, 32406909]; SBSN [PMID 15336539, 16968895, 19100828, 23563754, 25953102, 26598702]; SCAI [PMID 11972053, 19341753, 32406909]; SCAND1 [PMID 11972053, 19341753, 32406909]; SCARB2 [PMID 15336539, 16968895, 19100828, 23563754, 25953102, 26598702]; SCIN [PMID 15336539, 16968895, 19100828, 23563754, 25953102, 26598702]; SCLY [PMID 15336539, 16968895, 19100828, 23563754, 25953102, 26598702]; SCN8A [PMID 11972053, 19341753, 32406909]; SCRIB [PMID 11972053, 19341753, 32406909]; SCRN1 [PMID 11972053, 19341753, 32406909]; SCYL1 [PMID 11972053, 19341753, 32406909]; SDCBP [PMID 11972053, 19341753, 32406909]; SDF2L1 [PMID 11972053, 19341753, 32406909]; SDHAF3 [PMID 11972053, 19341753, 32406909]; SDHAP1 [PMID 11972053, 19341753, 32406909]; SDHD [PMID 11972053, 19341753, 32406909]; SEC11A [PMID 11972053, 19341753, 32406909]; SEC13 [PMID 11972053, 19341753, 32406909]; SEC23A [PMID 11972053, 19341753, 32406909]; SEC23B [PMID 11972053, 19341753, 32406909]; SEC24B [PMID 11972053, 19341753, 32406909]; SEC24D [PMID 11972053, 19341753, 32406909]; SEC31A [PMID 11972053, 19341753, 32406909]; SEC61G [PMID 11972053, 19341753, 32406909]; SEC62 [PMID 11972053, 19341753, 32406909].
AQP9 changes the state of SECISBP2L [PMID 11972053, 19341753, 32406909]; SEL1L [PMID 11972053, 19341753, 32406909]; SEL1L3 [PMID 11972053, 19341753, 32406909]; SELENOF [PMID 11972053, 19341753, 32406909]; SELENOK [PMID 11972053, 19341753, 32406909]; SEMA3C [PMID 11972053, 19341753, 32406909]; SEMA3D [PMID 11972053, 19341753, 32406909]; SENP1 [PMID 15336539, 16968895, 19100828, 23563754, 25953102, 26598702]; SEPTIN10 [PMID 11972053, 19341753, 32406909]; SEPTIN2 [PMID 15336539, 16968895, 19100828, 23563754, 25953102, 26598702]; SERBP1 [PMID 11972053, 19341753, 32406909]; SERTAD1 [PMID 11972053, 19341753, 32406909]; SERTAD2 [PMID 11972053, 19341753, 32406909]; SERTAD3 [PMID 11972053, 19341753, 32406909]; SESN2 [PMID 11972053, 15336539, 16968895, 19100828, 19341753, 23563754 and 3 more]; SETD2 [PMID 11972053, 19341753, 32406909]; SF3B1 [PMID 11972053, 19341753, 32406909]; SF3B3 [PMID 11972053, 19341753, 32406909]; SF3B5 [PMID 11972053, 19341753, 32406909]; SF3B6 [PMID 11972053, 19341753, 32406909]; SFXN1 [PMID 11972053, 19341753, 32406909]; SGTB [PMID 15336539, 16968895, 19100828, 23563754, 25953102, 26598702]; SH3BGRL3 [PMID 11972053, 19341753, 32406909]; SH3D19 [PMID 11972053, 15336539, 16968895, 19100828, 19341753, 23563754 and 3 more]; SH3D21 [PMID 11972053, 19341753, 32406909].
AQP9 changes the state of SH3GL2 [PMID 15336539, 16968895, 19100828, 23563754, 25953102, 26598702]; SH3GL3 [PMID 11972053, 19341753, 32406909]; SH3KBP1 [PMID 11972053, 19341753, 32406909]; SHC1 [PMID 11972053, 14674888, 19341753]; SHCBP1 [PMID 11972053, 19341753, 32406909]; SHISAL1 [PMID 11972053, 19341753, 32406909]; SHMT2 [PMID 11972053, 19341753, 32406909]; SHPK [PMID 11972053, 19341753, 32406909]; SHROOM2 [PMID 11972053, 19341753, 32406909]; SHTN1 [PMID 11972053, 19341753, 32406909]; SIGMAR1 [PMID 11972053, 19341753, 32406909]; SINHCAF [PMID 11972053, 19341753, 32406909]; SIPA1L1 [PMID 11972053, 19341753, 32406909]; SIRPB1 [PMID 11972053, 19341753, 32406909]; SIRT1 [PMID 11972053, 19341753, 25281835, 32406909]; SIRT5 [PMID 15336539, 16968895, 19100828, 23563754, 25953102, 26598702]; SIVA1 [PMID 11972053, 19341753, 32406909]; SIX1 [PMID 11972053, 19341753, 32406909]; SIX4 [PMID 11972053, 19341753, 32406909]; SKA1 [PMID 11972053, 19341753, 32406909]; SKA2 [PMID 11972053, 19341753, 32406909]; SKIC3 [PMID 11972053, 19341753, 32406909]; SKP1 [PMID 11972053, 19341753, 32406909]; SLC12A6 [PMID 11972053, 19341753, 32406909]; SLC16A3 [PMID 11972053, 19341753, 32406909].
AQP9 changes the state of SLC23A2 [PMID 11972053, 19341753, 32406909]; SLC25A11 [PMID 11972053, 19341753, 32406909]; SLC25A16 [PMID 11972053, 19341753, 32406909]; SLC25A17 [PMID 11972053, 19341753, 32406909]; SLC25A3 [PMID 11972053, 19341753, 32406909]; SLC25A4 [PMID 11972053, 19341753, 32406909]; SLC25A5 [PMID 11972053, 19341753, 32406909]; SLC2A11 [PMID 11972053, 19341753, 32406909]; SLC2A14 [PMID 11972053, 19341753, 32406909]; SLC30A1 [PMID 11972053, 19341753, 32406909]; SLC30A6 [PMID 11972053, 19341753, 32406909]; SLC30A9 [PMID 11972053, 19341753, 32406909]; SLC35A3 [PMID 11972053, 19341753, 32406909]; SLC35A5 [PMID 11972053, 19341753, 32406909]; SLC38A2 [PMID 11972053, 19341753, 32406909]; SLC39A10 [PMID 11972053, 19341753, 32406909]; SLC39A11 [PMID 11972053, 19341753, 32406909]; SLC39A14 [PMID 11972053, 19341753, 32406909]; SLC45A4 [PMID 15336539, 16968895, 19100828, 23563754, 25953102, 26598702]; SLC4A7 [PMID 11972053, 19341753, 32406909]; SLC7A1 [PMID 11972053, 19341753, 32406909]; SLC7A11 [PMID 11972053, 19341753, 32406909]; SLIRP [PMID 11972053, 19341753, 32406909]; SLK [PMID 11972053, 19341753, 32406909]; SMARCA5 [PMID 11972053, 19341753, 32406909].
AQP9 changes the state of SMARCAD1 [PMID 11972053, 19341753, 32406909]; SMARCC2 [PMID 11972053, 19341753, 32406909]; SMC1A [PMID 11972053, 19341753, 32406909]; SMC5 [PMID 11972053, 19341753, 32406909]; SMCHD1 [PMID 11972053, 19341753, 32406909]; SMDT1 [PMID 11972053, 19341753, 32406909]; SMG1 [PMID 11972053, 19341753, 32406909]; SMG1P3 [PMID 11972053, 19341753, 32406909]; SMG7 [PMID 11972053, 19341753, 32406909]; SMIM12 [PMID 11972053, 19341753, 32406909]; SMIM15 [PMID 11972053, 19341753, 32406909]; SMIM22 [PMID 11972053, 19341753, 32406909]; SMIM26 [PMID 11972053, 19341753, 32406909]; SMIM30 [PMID 11972053, 19341753, 32406909]; SMIM7 [PMID 11972053, 19341753, 32406909]; SMPDL3A [PMID 15336539, 16968895, 19100828, 23563754, 25953102, 26598702]; SMR3A [PMID 15336539, 16968895, 19100828, 23563754, 25953102, 26598702]; SMURF2 [PMID 11972053, 19341753, 32406909]; SNAI1 [PMID 11972053, 19341753, 32406909]; SNAPC4 [PMID 11972053, 19341753, 32406909]; SNCB [PMID 11972053, 19341753, 32406909]; SNF8 [PMID 11972053, 19341753, 32406909]; SNHG1 [PMID 11972053, 19341753, 32406909]; SNHG12 [PMID 11972053, 19341753, 32406909]; SNHG17 [PMID 11972053, 19341753, 32406909].
AQP9 changes the state of SNHG29 [PMID 11972053, 19341753, 32406909]; SNHG32 [PMID 11972053, 19341753, 32406909]; SNHG5 [PMID 11972053, 19341753, 32406909]; SNHG6 [PMID 11972053, 19341753, 32406909]; SNHG8 [PMID 11972053, 19341753, 32406909]; SNRK [PMID 11972053, 19341753, 32406909]; SNRNP48 [PMID 11972053, 19341753, 32406909]; SNRNP70 [PMID 11972053, 19341753, 32406909]; SNRPA [PMID 11972053, 19341753, 32406909]; SNRPA1 [PMID 11972053, 19341753, 32406909]; SNRPB [PMID 11972053, 19341753, 32406909]; SNRPB2 [PMID 11972053, 19341753, 32406909]; SNRPC [PMID 11972053, 19341753, 32406909]; SNRPD1 [PMID 11972053, 19341753, 32406909]; SNRPD2 [PMID 11972053, 19341753, 32406909]; SNRPD3 [PMID 11972053, 19341753, 32406909]; SNRPE [PMID 11972053, 19341753, 32406909]; SNRPF [PMID 11972053, 19341753, 32406909]; SNRPG [PMID 11972053, 19341753, 32406909]; SNU13 [PMID 11972053, 19341753, 32406909]; SNX12 [PMID 15336539, 16968895, 19100828, 23563754, 25953102, 26598702]; SNX13 [PMID 11972053, 19341753, 32406909]; SNX2 [PMID 11972053, 19341753, 32406909]; SNX24 [PMID 11972053, 19341753, 32406909]; SNX3 [PMID 11972053, 19341753, 32406909].
AQP9 changes the state of SNX7 [PMID 11972053, 19341753, 32406909]; SNX9 [PMID 11972053, 19341753, 32406909]; SOCS5 [PMID 11972053, 19341753, 32406909]; SOD1 [PMID 11972053, 19341753, 32406909]; SOD2 [PMID 11972053, 19341753, 32406909]; SORL1 [PMID 11972053, 19341753, 32406909]; SOS1 [PMID 11972053, 19341753, 32406909]; SOS2 [PMID 11972053, 19341753, 32406909]; SOX5 [PMID 11972053, 19341753, 32406909]; SP1 [PMID 15336539, 15761015, 16968895, 19100828, 23563754, 25953102]; SP4 [PMID 11972053, 19341753, 32406909]; SPACA9 [PMID 15336539, 16968895, 19100828, 23563754, 25953102, 26598702]; SPAG4 [PMID 11972053, 19341753, 32406909]; SPAG5 [PMID 11972053, 19341753, 32406909]; SPAG9 [PMID 11972053, 19341753, 32406909]; SPAST [PMID 11972053, 19341753, 32406909]; SPC25 [PMID 11972053, 19341753, 32406909]; SPDYC [PMID 15336539, 16968895, 19100828, 23563754, 25953102, 26598702]; SPECC1 [PMID 11972053, 19341753, 32406909]; SPECC1L [PMID 11972053, 19341753, 32406909]; SPEG [PMID 15336539, 16968895, 19100828, 23563754, 25953102, 26598702]; SPEN [PMID 11972053, 19341753, 32406909]; SPIDR [PMID 11972053, 19341753, 32406909]; SPIN1 [PMID 11972053, 19341753, 32406909]; SPIN3 [PMID 11972053, 19341753, 32406909].